Nrn1: innate immunity interactions
Curated in InnateDB. Organism: Mus musculus.

Egr2 interacts with Nrn1 (physical association; Nrn1 dna). chromatin immunoprecipitation assay, CD4-positive helper T cell, lymphoid tissue, PMID 23548837